Reaction: 3''-dehydroorientin + H(+) + H2O2 = O2 + orientin
Mass and charge balanced.

The same reaction in each source database:
- MetaCyc: orientin + dioxygen => 3'-dehydroorientin + hydrogen peroxide

Names: C-glycoside oxidase
EC numbers: 1.1.3.50 (C-glycoside oxidase)
Source identifiers: MetaCyc RXN-23817
MetaNetX MNXR200312
